Protein lipoylation via endogenous pathway in Thermobifida fusca (strain YX)

Class: Protein modification

Sub-pathway: protein N(6)-(lipoyl)lysine from octanoyl-[acyl-carrier-protein]
Step 1 of 2: Octanoyltransferase, gene lipB (Tfu_0992), UniProt Q47R87, EC 2.3.1.181
  octanoyl-[ACP] + L-lysyl-[protein] = N(6)-octanoyl-L-lysyl-[protein] + holo-[ACP] + H(+) [RHEA:17665]
  Location: Cytoplasm
  Function: Catalyzes the transfer of endogenously produced octanoic acid from octanoyl-acyl-carrier-protein onto the lipoyl domains of lipoate-dependent enzymes. Lipoyl-ACP can also act as a substrate although octanoyl-ACP is likely to be the physiological substrate.
  Evidence for the pathway: by sequence model
Step 2 of 2: Lipoyl synthase, gene lipA (Tfu_0991), UniProt Q47R88, EC 2.8.1.8
  [[Fe-S] cluster scaffold protein carrying a second [4Fe-4S](2+) cluster] + N(6)-octanoyl-L-lysyl-[protein] + 2 oxidized [2Fe-2S]-[ferredoxin] + 2 S-adenosyl-L-methionine + 4 H(+) = [[Fe-S] cluster scaffold protein] + N(6)-[(R)-dihydrolipoyl]-L-lysyl-[protein] + 4 Fe(3+) + 2 hydrogen sulfide + 2 5'-deoxyadenosine + 2 L-methionine + 2 reduced [2Fe-2S]-[ferredoxin] [RHEA:16585]
  Cofactors: [4Fe-4S] cluster
  Location: Cytoplasm
  Function: Catalyzes the radical-mediated insertion of two sulfur atoms into the C-6 and C-8 positions of the octanoyl moiety bound to the lipoyl domains of lipoate-dependent enzymes, thereby converting the octanoylated domains into lipoylated derivatives.
  Evidence for the pathway: by sequence model
